Reaction: O2 (Dummy metabolite to resolve Type IV path) [side 1] = O2 (Dummy metabolite to resolve Type IV path) [side 2]
Mass and charge balanced. Transport between compartments.
Compounds:
- O2 (Dummy metabolite to resolve Type IV path) (MNXM147527; biggM:o2D)

The same reaction in each source database:
- BiGG: O2 (Dummy metabolite to resolve Type IV path) [model boundary] = O2 (Dummy metabolite to resolve Type IV path) [u]

Names: Demand removing dummy o2 from system

Source identifiers: BiGG DM_o2D_u
MetaNetX MNXR142778
